1-hydroxy-3-{[2-(1,1-dimethylallyl)-indol-3-yl]methyl}-6H,7H,8H-5lambda(5)-pyrrolo[1,2-a]pyrazine (cpd38688) in ModelSEED biochemistry

formula C21H24N3O, charge 1

Synonyms: 1-hydroxy-3-{[2-(1,1-dimethylallyl)-indol-3-yl]methyl}-6H,7H,8H-5lambda5-pyrrolo[1,2-a]pyrazine; 1-hydroxy-3-{[2-(2-methylbut-3-en-2-yl)-1H-indol-3-yl]methyl}-6H,7H,8H-5lambda(5)-pyrrolo[1,2-a]pyrazin-5-ylium; 1-hydroxy-3-{[2-(2-methylbut-3-en-2-yl)-1H-indol-3-yl]methyl}-7,8-dihydro-6H-pyrrolo[1,2-a]pyrazin-5-ium; 1-hydroxy-3-{[2-(2-methylbut-3-en-2-yl)-indol-3-yl]methyl}-6H,7H,8H-5lambda(5)-pyrrolo[1,2-a]pyrazin-5-ylium

MetaCyc CPD-25425; ChEBI 145657

Formed in:
- Sulfur-Acceptors + (S)-3-{[2-(1,1-dimethylallyl)-indol-3-yl]methyl}-6,7,8,8a-tetrahydropyrrolo[1,2-a]pyrazin-1-one <=> H+ + Donor-H2 + 1-hydroxy-3-{[2-(1,1-dimethylallyl)-indol-3-yl]methyl}-6H,7H,8H-5lambda(5)-pyrrolo[1,2-a]pyrazine (rxn55232)
- DMAPP + 1-hydroxy-3-(indol-3-ylmethyl)-6H,7H,8H-5lambda(5)-pyrrolo[1,2-a]pyrazine <=> PPi + 1-hydroxy-3-{[2-(1,1-dimethylallyl)-indol-3-yl]methyl}-6H,7H,8H-5lambda(5)-pyrrolo[1,2-a]pyrazine (rxn55317)
- Acceptor + (S)-3-{[2-(1,1-dimethylallyl)-indol-3-yl]methyl}-6,7,8,8a-tetrahydropyrrolo[1,2-a]pyrazin-1-one <=> Donor-H2 + 1-hydroxy-3-{[2-(1,1-dimethylallyl)-indol-3-yl]methyl}-6H,7H,8H-5lambda(5)-pyrrolo[1,2-a]pyrazine (rxn57658)
Consumed in:
- NADPH + 1-hydroxy-3-{[2-(1,1-dimethylallyl)-indol-3-yl]methyl}-6H,7H,8H-5lambda(5)-pyrrolo[1,2-a]pyrazine <=> NADP + 1-hydroxy-3-{[2-(1,1-dimethylallyl)-indol-3-yl]methyl}-4H,6H,7H,8H-pyrrolo[1,2-a]pyrazine (rxn55234)